Pathway figure: Major challenges and future therapeutic prospects in glioblastoma treatment
Paper: Glioblastoma at the crossroads: current understanding and future therapeutic horizons. Shilpi Singh, et al. Signal Transduct Target Ther. 2025;10(NA). PMC12238593, F8
Candidate Homo sapiens genes, from OCR of the figure and alias matching: ATP8A2, SUCLG2, WARS1, TGFB1, TGFB2, TGFB3, STAT3, CD8A, CD8B

Caption: Major challenges and future therapeutic prospects in glioblastoma treatment. Key aspects, such as glioma stem cells (GSCs), therapy resistance, the blood‒brain barrier (BBB), metabolic reprogramming, and immune adaptation, are highlighted. 1. The glioblastoma (GBM) tumor microenvironment (TME) contributes to therapy resistance and disease progression. GSCs exhibit self-renewal capacity and plasticity, driving tumor recurrence and treatment failure. The proneural-to-mesenchymal transition underscores the heterogeneity of GBM, further complicating treatment strategies. 2. Therapy resistance mechanisms, including genetic mutations, epigenetic modifications, and adaptive survival pathways, are key obstacles to effective treatment. These mechanisms enable GBM cells to evade chemotherapy, radiotherapy, and targeted therapies. 3. This study highlights the challenges of overcoming the BBB, which restricts drug penetration and limits the efficacy of systemic therapies. Prospects involve strategies such as engineered EV-mediated drug delivery, efflux pump inhibitors, and modified pericytes and astrocytes to increase therapeutic access to the tumor site. 4. Metabolic reprogramming involves altered ATP production, lipid metabolism, and glycolysis, which provide energy for rapid tumor growth. Targeting metabolic vulnerabilities through the use of mitochondrial inhibitors, glycolysis modulators, and lipid metabolism disruptors is an emerging therapeutic approach. 5. In GBM, tumor-associated macrophages (TAMs), regulatory T cells (Tregs), and exhausted CD8+ T cells (Tex) contribute to an immunosuppressive environment. Immunotherapy strategies, including checkpoint inhibitors, dendritic cell (DC)-based vaccines, and the reprogramming of macrophage phenotypes (M2 to M1), aim to restore antitumor immunity and improve therapeutic responses. This schematic underscores the multifaceted nature of GBM pathophysiology and emphasizes the need for multimodal approaches integrating targeted therapy, immunotherapy, metabolic intervention, and BBB-modulating strategies to increase treatment efficacy and improve patient outcomes
